Candidate Homo sapiens genes, from OCR of the figure and alias matching: AHR, REM1, NELFCD, ARCN1

Caption: Possible mechanisms linking polycyclic aromatic hydrocarbons (PAHs) with non-malignant respiratory diseases via aryl hydrocarbon receptor (AhR). Four general lines of causality are suggested: (i) formation of reactive oxygen species (ROS) and reactive electrophilic metabolites (REM) and damage of epithelial/endothelial lung barrier; triggering of (ii) AhR classical genomic, iii) AhR non-classical genomic or iv) AhR non-genomic pathway; DNA ( ); Cytochrome P450 enzymes (CYP); autonomic nervous system (ANS); chronic obstructive pulmonary disease (COPD)
Paper: Potential role of polycyclic aromatic hydrocarbons in air pollution-induced non-malignant respiratory diseases. Marit Låg, et al. Respir Res. 2020;21:299. PMC7666487, F2
Pathway figure: Possible mechanisms linking polycyclic aromatic hydrocarbons (PAHs) with non-malignant respiratory diseases via aryl hydrocarbon receptor (AhR)
